Enzyme: retinal dehydrogenase
EC 1.2.1.36
Class: Oxidoreductases > Acting on the aldehyde or oxo group of donors > With NAD+ or NADP+ as acceptor
Systematic name: retinal:NAD+ oxidoreductase
Also called: cytosolic retinal dehydrogenase

Reaction
  retinal + NAD+ + H2O = retinoate + NADH + 2 H+

Reactions in KEGG
  9-cis-Retinal + NAD+ + H2O <=> 9-cis-Retinoic acid + NADH + H+ (R08385)
  Retinal + NAD+ + H2O <=> Retinoate + NADH + H+ (R02123)

Substrates
  retinal; NAD+; H2O

Products
  retinoate; NADH; H+

Pathways
  Retinol metabolism (map00830)
  Metabolic pathways (map01100)

Comment
  A metalloflavoprotein (FAD). Acts on both the 11-trans- and 13-cis-forms of retinal.

Orthologs
  retinal dehydrogenase (ALDH1A, K07249): human ALDH1A1, ALDH1A3, ALDH1A2

History
  EC 1.2.1.36 created 1972

References
  Moffa DJ et al. Preparation and properties of retinal-oxidizing enzyme from rat intestinal mucosa. J Biol Chem 245:439-47 (1970) PMID:4312676
